Relations of Homo sapiens CHPT1 in Comparative Toxicogenomics Database, through Pathway Commons
Gene-to-gene relations here were derived automatically, often by joining two papers through a shared chemical. They need not mean that one gene acts on the other.

CHPT1 has its expression controlled by ESR2 [PMID 20404318]; NOG [PMID 27188386].
CHPT1 is affected by 17beta-estradiol [PMID 20404318]; 2,3-dimethoxynaphthalene-1,4-dione [PMID 19031421]; 3-methylcholanthrene [PMID 20348232]; CGP 52608 [PMID 28238834]; Enterolactone [PMID 19167446]; N-methyl-4-phenylpyridinium [PMID 24810058]; aflatoxin B1 [PMID 27153756]; all-trans-retinoic acid [PMID 21934132, 33167477]; atrazine [PMID 22378314]; benzo[a]pyrene [PMID 22228805, 27901495, 32234424]; cadmium atom [PMID 14985460, 17327699]; copper(II) sulfate [PMID 19549813]; coumestrol [PMID 19167446]; cyclosporin A [PMID 19770486, 20106945, 25562108]; dorsomorphin [PMID 27188386]; lead(0) [PMID 28903495]; methyl methanesulfonate [PMID 23649840]; nickel atom [PMID 19031421, 24768652, 25583101]; progesterone [PMID 17404688]; rotenone [PMID 19013527, 29955902]; sunitinib [PMID 31533062]; thapsigargin [PMID 22378314]; thimerosal [PMID 27188386]; trichostatin A [PMID 24935251, 26272509, 27188386]; tunicamycin [PMID 22378314].
CHPT1 is affected by valproic acid [PMID 19101580, 23179753, 26272509, 27188386, 28001369, 29154799]; vorinostat [PMID 27188386].
CHPT1 is in a complex with AHR; RORA.